SLY1 (SGD:S000002597)
GO-CAM causal activity model. Organism: Saccharomyces cerevisiae S288C.

Annotated activities:
- SLY1 has SNARE binding [direct assay: PMID 15958490]
- SLY1 acts in positive regulation of SNARE complex assembly [mutant phenotype: PMID 12186954]
- SLY1 acts in endoplasmic reticulum to Golgi vesicle-mediated transport [mutant phenotype: PMID 9545229]
- SLY1 acts in retrograde vesicle-mediated transport, Golgi to endoplasmic reticulum [mutant phenotype: PMID 15958490]
- SLY1 acts in vesicle fusion with Golgi apparatus [mutant phenotype: PMID 8636207]
- SLY1 has syntaxin binding [mutant phenotype: PMID 12186954]
Other statements:
- SLY1 (located in COPII-coated ER to Golgi transport vesicle) [direct assay: PMID 10747087]
- SLY1 (located in Golgi membrane) [direct assay: PMID 15372079]
- SLY1 (located in cytosol) [high throughput direct assay: PMID 26928762]
- SLY1 (located in endoplasmic reticulum) [genetic interaction: PMID 15958490]